PD 117302
organism not stated, Comparative Toxicogenomics Database, MeSH C054718

PD 117302 analog binds to protein:
- OPRK1 (PMID 1846919)

Interactions in context:
- PD 117302 binds to and results in increased activity of OPRK1 protein (PMID 1846919, 7894264, 8968362)
